MAPK8IP2 (mitogen-activated protein kinase 8 interacting protein 2)
Signalling relations curated in SPIKE. Organism: Homo sapiens.

Member of: JIP (family)
Interacts with: ERBB2 [PMID 16273093]; PRSS23 (IP) [PMID 16169070]; LRP2 (IP) [PMID 16713569]; EGFR [PMID 16273093]